Causal activity model. Organism: Danio rerio.

1. SUMO ligase activity, enabled by ranbp2 [direct assay, mutant phenotype: PMID 31164446]
   input: prkci [PMID 31164446]
   occurs in: annulate lamellae (part of peridermal cell) [PMID 31164446]
   directly positively regulates (+) step 2 (prkci activity) [mutant phenotype: PMID 31164446]

2. activity of prkci [mutant phenotype: PMID 27249668]
   is causally upstream of, negative effect (-) step 3 (apical protein localization) [mutant phenotype: PMID 27249668]

3. apical protein localization
   input: llgl2 [PMID 27249668]
   is causally upstream of, positive effect (+) step 4 (llgl2 activity) [mutant phenotype: PMID 27249668]

4. activity of llgl2 [genetic interaction, mutant phenotype: PMID 27249668]
   is causally upstream of or within, positive effect (+) step 5 (plasma membrane bounded cell projection assembly) [genetic interaction, mutant phenotype: PMID 27249668]

5. plasma membrane bounded cell projection assembly
   occurs in: actin-based cell projection (part of peridermal cell) [PMID 27249668]

6. SUMO ligase activity, enabled by ranbp2 [direct assay, mutant phenotype: PMID 31164446]
   input: prkci [PMID 31164446]
   occurs in: annulate lamellae (part of peridermal cell) [PMID 31164446]
   directly positively regulates (+) step 7 (prkci activity) [direct assay, mutant phenotype: PMID 31164446]

7. activity of prkci [mutant phenotype: PMID 27249668]
   is causally upstream of, negative effect (-) step 8 (apical protein localization) [mutant phenotype: PMID 27249668]

8. apical protein localization
   input: llgl1 [PMID 27249668]
   is causally upstream of, positive effect (+) step 9 (llgl1 activity) [mutant phenotype: PMID 27249668]

9. activity of llgl1 [genetic interaction, mutant phenotype: PMID 27249668]
   is causally upstream of, positive effect (+) step 10 (plasma membrane bounded cell projection assembly) [genetic interaction, mutant phenotype: PMID 27249668]

10. plasma membrane bounded cell projection assembly
   occurs in: actin-based cell projection (part of peridermal cell) [PMID 27249668]

Gene products: llgl1, llgl2, prkci, ranbp2

Model: microridges elongationin epidermis